ADAT2: pathway-derived functional interactions
Reactome functional interaction network. Organism: Homo sapiens.

- ADAT2 is functionally linked, without direction, to [same complex] ADAT3.